Pathway figure: P38 MAPK signaling pathway in the regulation of the NLRP3 inflammasome and macrophage pyroptosis
Paper: Regulation of the NLRP3 inflammasome and macrophage pyroptosis by the p38 MAPK signaling pathway in a mouse model of acute lung injury. Dandan Li, et al. Mol Med Rep. 2018 Nov;18(5):4399-4409. PMC6172370, F8
Text mining of the figure suggests these Homo sapiens genes: TLR2, NLRP3, IL1B

Caption: Schematic diagram of the p38 MAPK signaling pathway in the regulation of the NLRP3 inflammasome and macrophage pyroptosis. LPS activates p38 MAPK signaling pathway in macrophages through the TLR2/NF-κB signaling pathway, subsequently upregulating protein expression and promoting the formation of the NLRP3/caspase-1/ASC protein complex (NLRP3 inflammasome). The activated NLRP3 inflammasome cleaves pro-IL-1β and pro-IL-18 to become active IL-1β and IL-18, which ultimately induces macrophage pyroptosis. The signaling pathway is suppressed by p38 MAPK inhibitor SB203580. In addition, SB203580 upregulates caspase-3 and enhances macrophage apoptosis. ASC, apoptosis-associated speck-like protein; IL, interleukin; LPS, lipopolysaccharide; MAPK, Mitogen-Activated Protein Kinase; NF-κB, nuclear factor-κ-light-chain-enhancer of activated B cells; NLRP leucine-rich-containing family, pyrin domain-containing; TLR, Toll-like receptor.
